Pathway figure: Function of integrin linked-kinase (ILK) in normal and activated stellate cells–implications for fibrogenesis in wound healing
Paper: The function of integrin linked-kinase (ILK) in normal and activated stellate cells–implications for fibrogenesis in wound healing. Mahnoush S. Shafiei, et al. Lab Invest. 2012 Feb;92(2):305-316. PMC4151463, Figure 9
Candidate Homo sapiens genes, from OCR of the figure and alias matching: ILK, RHO, CDC42

Caption: This figure highlights previously established ILK signaling partners and emphasizes data from the current study. In quiescent cells, integrins likely have low affinity for extracellular matrix (ECM) molecules (i.e. such as collagen I, fibronectin, etc.. - which are in low abundance) and are therefore in a low affinity or inactive confirmation. Thus, ILK is relatively inactive. In addition, the Gα12/13 pathway is inactive (delineated by dotted lines). Upon ligand binding (i.e., collagen I, fibronectin, etc), the confirmation of the integrin changes and ILK binds to the cytoplasmic tail of β-integrin, resulting in formation of PINCH-ILK-parvin ternary complexes. ILK subsequently recruits other signaling molecules. In stellate cells, ILK is engaged in G-protein receptor signaling cross talk, where it appears to amplify Gα12/13 mediated signals. Activation of this ILK/Gα12/13 signaling pathway has several functional consequences, including in actin reorganization (and actin synthesis), cell spreading, cell migration, and extracellular matrix synthesis. The pathways leading to synthesis of ECM are likely to be multiple, and likely include both ILK direct pathways, as well as those that cross talk through the Gα12/13 and the Rho pathway. The activated stellate cell cartoon is meant to depict these both.
